Reaction: UDPgalactose + Glucosylceramide <-> UDP + beta-D-Galactosyl-1,4-beta-D-glucosylceramide (SABIO-RK)
Pathways: Metabolic pathways; Sphingolipid metabolism
KEGG Reaction: R03354